MNXR143014: Keratan sulfate I, degradation product 1 exchange

Reaction: Keratan sulfate I, degradation product 1 [side 1] = Keratan sulfate I, degradation product 1 [side 2]
Mass and charge balanced. Transport between compartments.
Compounds:
- Keratan sulfate I, degradation product 1 (MNXM8784; biggM:ksi_deg1)

The same reaction in each source database:
- BiGG EX_ksi_deg1_e (Keratan sulfate I, degradation product 1 exchange): Keratan sulfate I, degradation product 1 [model boundary] = Keratan sulfate I, degradation product 1 [extracellular]
